Pathway figure: Contribution of Adipose Tissue Oxidative Stress to Obesity-Associated Diabetes Risk and Ethnic Differences: Focus on Women of African Ancestry
Paper: Contribution of Adipose Tissue Oxidative Stress to Obesity-Associated Diabetes Risk and Ethnic Differences: Focus on Women of African Ancestry. Pamela A. Nono Nankam, et al. Antioxidants (Basel). 2021 Apr;10(4):622. PMC8073769, F3

Caption: Adipose tissue expandability: proposed mechanisms whereby impaired adipogenesis during AT expansion may link oxidative stress to insulin resistance (IR). The most accepted mechanisms implicated in the impairment of AT function during excess fat accumulation include impaired adipogenesis and adipocyte hypertrophy, followed by increased FFAs release and ectopic fat deposition, dysregulation of adipokine secretion, increased hypoxia and AT cellular stresses such as oxidative stress. These mechanisms contribute in concert to the establishment of a pro-inflammatory state in AT, interfering with the insulin signaling pathway and leading to peripheral and systemic insulin resistance. Via elevated ROS production, oxidative stress may further impair AT function initiating a vicious cycle between AT expansion and IR. Abbreviations: ER: endoplasmic reticulum; FFA: free fatty acids; UPR: unfolded protein response; JNK: Jun N-terminal kinase; NFkB: nuclear factor-kappa B.
